Curated chemical-gene interactions, Comparative Toxicogenomics Database (part 10 of 37)
Organism: Rattus norvegicus

- [the compound co-treated with bisphenol F co-treated with bisphenol S] results in decreased expression of AGL mRNA (PMID 36041667)
- [the compound co-treated with bisphenol F co-treated with bisphenol S] results in increased expression of AGO1 mRNA (PMID 36041667)
- [the compound co-treated with Estradiol] results in decreased expression of AGO1 mRNA (PMID 26496021)
- [the compound co-treated with bisphenol F co-treated with bisphenol S] results in decreased expression of AGPAT1 mRNA (PMID 36041667)
- [the compound co-treated with bisphenol F co-treated with bisphenol S] results in decreased expression of AGPAT4 mRNA (PMID 36041667)
- [the compound co-treated with Estradiol] results in decreased expression of AGPAT5 mRNA (PMID 26496021)
- [the compound co-treated with Estradiol] results in increased expression of AGR2 mRNA (PMID 26496021)
- [the compound co-treated with Testosterone] results in decreased expression of AGR2 mRNA (PMID 26496021)
- [the compound co-treated with Estradiol] results in increased expression of AGR3 mRNA (PMID 26496021)
- [the compound co-treated with Estradiol] results in decreased expression of AGRN mRNA (PMID 26496021)
- 2-(2-amino-3-methoxyphenyl)-4H-1-benzopyran-4-one inhibits the reaction [the compound results in increased expression of AGT mRNA] (PMID 30677511)
- 2-(2-amino-3-methoxyphenyl)-4H-1-benzopyran-4-one inhibits the reaction [the compound results in increased expression of AGT protein] (PMID 30677511)
- 4-(6-bromo-1,3-benzodioxol-5-yl)-3a,4,5,9b-3H-cyclopenta(c)quinoline inhibits the reaction [the compound results in increased expression of AGT mRNA] (PMID 30677511)
- 4-(6-bromo-1,3-benzodioxol-5-yl)-3a,4,5,9b-3H-cyclopenta(c)quinoline inhibits the reaction [the compound results in increased expression of AGT protein] (PMID 30677511)
- the compound inhibits the reaction [Estradiol inhibits the reaction [[Oxygen deficiency co-treated with Blood Glucose deficiency] results in increased expression of and results in increased secretion of AGT protein modified form]] (PMID 32319667)
- Captopril inhibits the reaction [the compound results in increased expression of AGT protein] (PMID 38027817)
- Fulvestrant inhibits the reaction [the compound results in increased expression of AGT mRNA] (PMID 30677511)
- Fulvestrant inhibits the reaction [the compound results in increased expression of AGT protein] (PMID 30677511)
- [icatibant co-treated with Captopril] inhibits the reaction [the compound results in increased expression of AGT protein] (PMID 38027817)
- Losartan inhibits the reaction [the compound results in increased expression of AGT protein] (PMID 38027817)
- the compound inhibits the reaction [Estradiol inhibits the reaction [[Oxygen deficiency co-treated with Blood Glucose deficiency] results in increased expression of AGTR1B protein]] (PMID 32319667)
- [the compound co-treated with Genistein] results in increased methylation of AGTR2 gene (PMID 28505145)
- [the compound co-treated with bisphenol F co-treated with bisphenol S] results in decreased expression of AHI1 mRNA (PMID 36041667)
- [the compound co-treated with Dietary Fats] results in increased activity of AHR protein (PMID 31489946)
- Resveratrol inhibits the reaction [the compound results in increased expression of AHR protein] (PMID 31489946)
- [the compound co-treated with Dietary Fats] results in increased expression of AHRR mRNA (PMID 31489946)
- Acetylcysteine inhibits the reaction [the compound affects the localization of AIFM1 protein] (PMID 27189055)
- [the compound co-treated with Estradiol] results in increased expression of AKAP14 mRNA (PMID 26496021)
- [the compound co-treated with bisphenol F co-treated with bisphenol S] results in decreased expression of AKAP17A mRNA (PMID 36041667)
- [the compound co-treated with Diethylhexyl Phthalate co-treated with Dibutyl Phthalate] affects the methylation of AKAP17A promoter (PMID 23359474)
- [the compound co-treated with bisphenol F co-treated with bisphenol S] results in decreased expression of AKAP8L mRNA (PMID 36041667)
- [the compound co-treated with Estradiol] results in decreased expression of AKAP8L mRNA (PMID 26496021)
- [Fructose co-treated with the compound] results in increased expression of AKR1B1 protein (PMID 26930160)
- [the compound co-treated with Estradiol] results in increased expression of AKR1B10 mRNA (PMID 26496021)
- [the compound co-treated with Estradiol] results in increased expression of AKR1C12 mRNA (PMID 26496021)
- [the compound co-treated with Estradiol] results in increased expression of AKR1C13 mRNA (PMID 26496021)
- [the compound co-treated with Estradiol] results in increased expression of AKR1CL mRNA (PMID 26496021)
- [the compound co-treated with bisphenol F co-treated with bisphenol S] results in increased expression of AKR1D1 mRNA (PMID 36041667)
- [the compound co-treated with Estradiol] results in decreased expression of AKR7A2 mRNA (PMID 26496021)
- the compound analog results in increased expression of and results in increased phosphorylation of AKT1 protein (PMID 36214340)
- [the compound co-treated with 4-nonylphenol] results in increased expression of AKT1 mRNA (PMID 30228064)
- [the compound co-treated with bisphenol F co-treated with bisphenol S] results in increased expression of AKT1 mRNA (PMID 36041667)
- [the compound co-treated with Diethylhexyl Phthalate] results in increased phosphorylation of AKT1 protein (PMID 34910997)
- [the compound co-treated with INS protein] results in decreased phosphorylation of AKT1 protein (PMID 36328215)
- the compound inhibits the reaction [4-nonylphenol results in decreased expression of AKT1 mRNA] (PMID 30228064)
- the compound inhibits the reaction [Genistein results in increased phosphorylation of AKT1 protein] (PMID 24884420)
- the compound promotes the reaction [Dietary Fats results in decreased phosphorylation of AKT1 protein] (PMID 25112833)
- the compound results in decreased expression of and affects the phosphorylation of AKT1 protein (PMID 23424204)
- the compound results in decreased expression of and results in decreased phosphorylation of AKT1 protein (PMID 26827910, 28739533)
- the compound results in increased expression of and results in increased phosphorylation of AKT1 protein (PMID 24884420, 27208089, 35567931)
- Dietary Fats promotes the reaction [the compound results in decreased phosphorylation of AKT1 protein] (PMID 25112833)
- Fluvastatin inhibits the reaction [the compound results in increased phosphorylation of AKT1 protein] (PMID 35465754)
- Fluvastatin promotes the reaction [taxifolin inhibits the reaction [the compound results in increased phosphorylation of AKT1 protein]] (PMID 35465754)
- Genistein inhibits the reaction [the compound results in increased expression of and results in increased phosphorylation of AKT1 protein] (PMID 24884420)
- lithospermate B inhibits the reaction [the compound results in decreased phosphorylation of AKT1 protein] (PMID 34165232)
- [Plant Extracts co-treated with the compound] results in decreased expression of AKT1 mRNA (PMID 29777495)
- taxifolin inhibits the reaction [the compound results in increased phosphorylation of AKT1 protein] (PMID 35465754)
- taxifolin promotes the reaction [Fluvastatin inhibits the reaction [the compound results in increased phosphorylation of AKT1 protein]] (PMID 35465754)
- [the compound co-treated with bisphenol F co-treated with bisphenol S] results in decreased expression of AKT1S1 mRNA (PMID 36041667)
- [the compound co-treated with Estradiol] results in decreased expression of AKT1S1 mRNA (PMID 26496021)
- the compound analog results in increased expression of and results in increased phosphorylation of AKT2 protein (PMID 36214340)
- [the compound co-treated with INS protein] results in decreased phosphorylation of AKT2 protein (PMID 36328215)
- [the compound co-treated with Genistein] results in increased expression of AKT3 protein (PMID 24884420)
- [the compound co-treated with INS protein] results in decreased phosphorylation of AKT3 protein (PMID 36328215)
- [the compound co-treated with tributyltin] results in increased expression of AKT3 mRNA (PMID 31129395)
- [the compound co-treated with bisphenol F co-treated with bisphenol S] results in decreased expression of ALAS1 mRNA (PMID 36041667)
- [the compound co-treated with Streptozocin] results in decreased expression of ALB protein (PMID 35187753)
- [the compound co-treated with bisphenol F co-treated with bisphenol S] results in increased expression of ALCAM mRNA (PMID 36041667)
- [the compound co-treated with Estradiol] results in increased expression of ALCAM mRNA (PMID 26496021)
- [the compound co-treated with tributyltin] results in decreased expression of ALDH1A1 mRNA (PMID 31129395)
- [the compound co-treated with tributyltin] results in decreased expression of ALDH1A1 protein (PMID 31129395)
- [the compound co-treated with Butter] affects the expression of ALDH1B1 mRNA (PMID 28487351)
- [the compound co-treated with bisphenol F co-treated with bisphenol S] results in increased expression of ALDH1L1 mRNA (PMID 36041667)
- [the compound co-treated with Diethylhexyl Phthalate co-treated with Dibutyl Phthalate] affects the methylation of ALDH6A1 promoter (PMID 23359474)
- [the compound co-treated with Testosterone] results in increased expression of ALDH6A1 mRNA (PMID 26496021)
- [the compound co-treated with tributyltin] results in decreased expression of ALDH8A1 mRNA (PMID 31129395)
- [the compound co-treated with bisphenol F co-treated with bisphenol S] results in increased expression of ALG2 mRNA (PMID 36041667)
- [the compound co-treated with Genistein] results in decreased methylation of ALG8 gene (PMID 28505145)
- [the compound co-treated with tributyltin] results in increased expression of ALG8 mRNA (PMID 31129395)
- [the compound co-treated with bisphenol F co-treated with bisphenol S] results in decreased expression of ALKBH2 mRNA (PMID 36041667)
- [the compound co-treated with bisphenol F co-treated with bisphenol S] results in decreased expression of ALKBH7 mRNA (PMID 36041667)
- [the compound co-treated with tributyltin] results in decreased expression of ALOX5AP mRNA (PMID 31129395)
- [the compound co-treated with Estradiol] results in increased expression of ALPK2 mRNA (PMID 26496021)
- the compound promotes the reaction [Dietary Fats results in increased activity of ALT protein] (PMID 25112833)
- Dietary Fats promotes the reaction [the compound results in increased activity of ALT protein] (PMID 25112833)
- [the compound co-treated with Sodium Fluoride] results in decreased expression of AMBN mRNA (PMID 27257137)
- [the compound co-treated with Estradiol] results in decreased expression of AMELX mRNA (PMID 26496021)
- [the compound co-treated with Estradiol] results in decreased expression of AMER1 mRNA (PMID 26496021)
- the compound inhibits the reaction [Melatonin results in increased expression of AMH mRNA] (PMID 33967032)
- [the compound co-treated with Diethylhexyl Phthalate co-treated with Dibutyl Phthalate] affects the methylation of AMN1 promoter (PMID 23359474)
- [the compound co-treated with Estradiol] results in decreased expression of AMOTL1 mRNA (PMID 26496021)
- [the compound co-treated with bisphenol F co-treated with bisphenol S] results in decreased expression of AMPD2 mRNA (PMID 36041667)
- Resveratrol inhibits the reaction [the compound results in increased expression of AMY1 protein] (PMID 37570835)
- [the compound co-treated with Diethylhexyl Phthalate co-treated with Dibutyl Phthalate] affects the methylation of AMZ2 promoter (PMID 23359474)
- [the compound co-treated with bisphenol F co-treated with bisphenol S] results in increased expression of ANAPC13 mRNA (PMID 36041667)
- [the compound co-treated with bisphenol F co-treated with bisphenol S] results in increased expression of ANAPC15 mRNA (PMID 36041667)
- [the compound co-treated with bisphenol F co-treated with bisphenol S] results in decreased expression of ANAPC7 mRNA (PMID 36041667)
- [the compound co-treated with bisphenol F co-treated with bisphenol S] results in increased expression of ANGEL2 mRNA (PMID 36041667)
- [the compound co-treated with Testosterone] results in decreased expression of ANGPT1 mRNA (PMID 26496021)
- [the compound co-treated with tributyltin] results in increased expression of ANGPT2 mRNA (PMID 31129395)
- [the compound co-treated with Estradiol] results in increased expression of ANGPTL1 mRNA (PMID 26496021)
- [the compound co-treated with Testosterone] results in increased expression of ANGPTL4 mRNA (PMID 26496021)
- [the compound co-treated with bisphenol F co-treated with bisphenol S] results in increased expression of ANGPTL6 mRNA (PMID 36041667)
- [the compound co-treated with Estradiol] results in decreased expression of ANKH mRNA (PMID 26496021)
- [the compound co-treated with tributyltin] results in increased expression of ANKRD27 mRNA (PMID 31129395)
- [the compound co-treated with Testosterone] results in decreased expression of ANKRD35 mRNA (PMID 26496021)
- [the compound co-treated with Estradiol] results in increased expression of ANO1 mRNA (PMID 26496021)
- [the compound co-treated with Estradiol] results in decreased expression of ANO6 mRNA (PMID 26496021)
- [the compound co-treated with Diethylhexyl Phthalate co-treated with Dibutyl Phthalate] affects the methylation of ANP32A promoter (PMID 23359474)
- [the compound co-treated with Diethylhexyl Phthalate co-treated with Dibutyl Phthalate] affects the methylation of ANP32E promoter (PMID 23359474)
- [the compound co-treated with Estradiol] results in increased expression of ANPEP mRNA (PMID 26496021)
- [the compound co-treated with Estradiol] results in increased expression of ANXA13 mRNA (PMID 26496021)
- [the compound co-treated with Testosterone] results in increased expression of ANXA3 mRNA (PMID 26496021)
- [the compound co-treated with bisphenol F co-treated with bisphenol S] results in decreased expression of AOX1 mRNA (PMID 36041667)
- [the compound co-treated with Estradiol] results in increased expression of AOX3 mRNA (PMID 26496021)
- [the compound co-treated with Genistein] results in increased methylation of AP1AR gene (PMID 28505145)
- [the compound co-treated with bisphenol F co-treated with bisphenol S] results in decreased expression of AP1S1 mRNA (PMID 36041667)
- [the compound co-treated with Diethylhexyl Phthalate co-treated with Dibutyl Phthalate] affects the methylation of AP2A1 promoter (PMID 23359474)
- [the compound co-treated with bisphenol F co-treated with bisphenol S] results in decreased expression of AP2B1 mRNA (PMID 36041667)
- [the compound co-treated with bisphenol F co-treated with bisphenol S] results in decreased expression of AP2S1 mRNA (PMID 36041667)
- [the compound co-treated with bisphenol F co-treated with bisphenol S] results in increased expression of AP3B2 mRNA (PMID 36041667)
- [the compound co-treated with tributyltin] results in increased expression of AP3S2 mRNA (PMID 31129395)
- [the compound co-treated with bisphenol F co-treated with bisphenol S] results in decreased expression of AP5B1 mRNA (PMID 36041667)
- [the compound co-treated with bisphenol F co-treated with bisphenol S] results in increased expression of APBB3 mRNA (PMID 36041667)
- [the compound co-treated with bisphenol F co-treated with bisphenol S] results in increased expression of APC2 mRNA (PMID 36041667)
- [the compound co-treated with bisphenol F co-treated with bisphenol S] results in decreased expression of APH1A mRNA (PMID 36041667)
- [the compound co-treated with bisphenol F co-treated with bisphenol S] results in increased expression of API5 mRNA (PMID 36041667)
- [the compound co-treated with bisphenol F co-treated with bisphenol S] results in decreased expression of APLNR mRNA (PMID 36041667)
- [the compound co-treated with bisphenol F co-treated with bisphenol S] results in increased expression of APLP1 mRNA (PMID 36041667)
- [the compound co-treated with bisphenol F co-treated with bisphenol S] results in increased expression of APLP2 mRNA (PMID 36041667)
- [the compound co-treated with Testosterone] results in increased expression of APMAP mRNA (PMID 26496021)
- [the compound co-treated with Fructose] results in increased expression of APOA1 protein (PMID 23142792)
- [the compound results in decreased expression of APOB mRNA] which affects the abundance of Triglycerides (PMID 23399309)
- Wortmannin inhibits the reaction [the compound results in decreased expression of APOB mRNA] (PMID 23399309)
- Wortmannin inhibits the reaction [[the compound results in decreased expression of APOB mRNA] which results in decreased abundance of Triglycerides] (PMID 23399309)
- [the compound co-treated with tributyltin] results in increased expression of APOC1 mRNA (PMID 31129395)
- [the compound co-treated with bisphenol F co-treated with bisphenol S] results in increased expression of APOD mRNA (PMID 36041667)
- [the compound co-treated with bisphenol F co-treated with bisphenol S] results in increased expression of APOE mRNA (PMID 36041667)
- [the compound co-treated with tributyltin] results in increased expression of APOE mRNA (PMID 31129395)
- [the compound co-treated with tributyltin] results in decreased expression of APOL2 mRNA (PMID 31129395)
- [the compound co-treated with bisphenol F co-treated with bisphenol S] results in increased expression of APOO mRNA (PMID 36041667)
- [the compound co-treated with bisphenol F co-treated with bisphenol S] results in decreased expression of APP mRNA (PMID 36041667)
- [the compound co-treated with bisphenol F co-treated with bisphenol S] results in decreased expression of APPL1 mRNA (PMID 36041667)
- [the compound co-treated with bisphenol F co-treated with bisphenol S] results in increased expression of APRT mRNA (PMID 36041667)
- [the compound co-treated with Testosterone] results in decreased expression of AQP3 mRNA (PMID 26496021)
- [the compound co-treated with bisphenol F co-treated with bisphenol S] results in increased expression of AQP4 mRNA (PMID 36041667)
- [the compound co-treated with Testosterone] results in decreased expression of AQP4 mRNA (PMID 26496021)
- the compound inhibits the reaction [Testosterone affects the localization of and results in increased activity of AR protein] (PMID 27684650)
- the compound promotes the reaction [Dibutyl Phthalate results in increased expression of AR mRNA] (PMID 23294617)
- Dibutyl Phthalate promotes the reaction [the compound results in increased expression of AR mRNA] (PMID 23294617)
- Genistein inhibits the reaction [the compound results in increased expression of AR protein] (PMID 26260748)
- [Gonadotropins, Equine co-treated with the compound] results in increased expression of AR protein (PMID 28648634)
- indole-3-carbinol inhibits the reaction [the compound results in increased expression of AR protein] (PMID 24257414)
- [the compound co-treated with bisphenol F co-treated with bisphenol S] results in decreased expression of ARC mRNA (PMID 36041667)
- [the compound co-treated with bisphenol F co-treated with bisphenol S] results in increased expression of ARF3 mRNA (PMID 36041667)
- [the compound co-treated with bisphenol F co-treated with bisphenol S] results in decreased expression of ARF5 mRNA (PMID 36041667)
- [the compound co-treated with Estradiol] results in decreased expression of ARFGAP1 mRNA (PMID 26496021)
- [the compound co-treated with bisphenol F co-treated with bisphenol S] results in decreased expression of ARG2 mRNA (PMID 36041667)
- [the compound co-treated with bisphenol F co-treated with bisphenol S] results in decreased expression of ARGLU1 mRNA (PMID 36041667)
- [the compound co-treated with bisphenol F co-treated with bisphenol S] results in decreased expression of ARHGAP19 mRNA (PMID 36041667)
- [the compound co-treated with Testosterone] results in increased expression of ARHGAP28 mRNA (PMID 26496021)
- [the compound co-treated with Estradiol] results in increased expression of ARHGAP35 mRNA (PMID 26496021)
- [the compound co-treated with tributyltin] results in increased expression of ARHGAP36 mRNA (PMID 31129395)
- [the compound co-treated with Estradiol] results in increased expression of ARHGAP40 mRNA (PMID 26496021)
- [the compound co-treated with bisphenol F co-treated with bisphenol S] results in decreased expression of ARHGDIA mRNA (PMID 36041667)
- [the compound co-treated with Genistein] results in increased methylation of ARHGDIB gene (PMID 28505145)
- [the compound co-treated with Estradiol] results in decreased expression of ARHGEF25 mRNA (PMID 26496021)
- [the compound co-treated with bisphenol F co-treated with bisphenol S] results in decreased expression of ARHGEF3 mRNA (PMID 36041667)
- [the compound co-treated with Testosterone] results in decreased expression of ARHGEF37 mRNA (PMID 26496021)
- [the compound co-treated with Estradiol] results in increased expression of ARHGEF38 mRNA (PMID 26496021)
- [the compound co-treated with Estradiol] results in increased expression of ARHGEF5 mRNA (PMID 26496021)
- [the compound co-treated with bisphenol F co-treated with bisphenol S] results in increased expression of ARID1A mRNA (PMID 36041667)
- [the compound co-treated with bisphenol F co-treated with bisphenol S] results in increased expression of ARID1B mRNA (PMID 36041667)
- [the compound co-treated with bisphenol F co-treated with bisphenol S] results in decreased expression of ARIH2 mRNA (PMID 36041667)
- [the compound co-treated with Genistein] results in increased methylation of ARL5C gene (PMID 28505145)
- [the compound co-treated with Estradiol] results in decreased expression of ARL6IP4 mRNA (PMID 26496021)
- [the compound co-treated with bisphenol F co-treated with bisphenol S] results in increased expression of ARL8B mRNA (PMID 36041667)
- [the compound co-treated with bisphenol F co-treated with bisphenol S] results in increased expression of ARMC8 mRNA (PMID 36041667)
- [the compound co-treated with bisphenol F co-treated with bisphenol S] results in decreased expression of ARMC9 mRNA (PMID 36041667)
- [the compound co-treated with Diethylhexyl Phthalate co-treated with Dibutyl Phthalate] affects the methylation of ARMCX2 promoter (PMID 23359474)
- [the compound co-treated with Estradiol] results in decreased expression of ARMCX3 mRNA (PMID 26496021)
- [the compound co-treated with bisphenol F co-treated with bisphenol S] results in increased expression of ARNT mRNA (PMID 36041667)
- [the compound co-treated with Dietary Fats] results in increased expression of ARNT mRNA (PMID 31489946)
- Resveratrol inhibits the reaction [[the compound co-treated with Dietary Fats] results in increased expression of ARNT mRNA] (PMID 31489946)
- [the compound co-treated with bisphenol F co-treated with bisphenol S] results in decreased expression of ARPC3 mRNA (PMID 36041667)
- [the compound co-treated with bisphenol F co-treated with bisphenol S] results in decreased expression of ARPC4 mRNA (PMID 36041667)
- [the compound co-treated with Estradiol] results in increased expression of ARPC5 mRNA (PMID 26496021)
- [the compound co-treated with Estradiol] results in increased expression of ARSJ mRNA (PMID 26496021)
- [the compound co-treated with tributyltin] results in increased expression of ART3 mRNA (PMID 31129395)
- [the compound co-treated with Estradiol] results in decreased expression of ASAH2 mRNA (PMID 26496021)
- [the compound co-treated with tributyltin] results in decreased expression of ASB10 mRNA (PMID 31129395)
- [the compound co-treated with Testosterone] results in decreased expression of ASB12 mRNA (PMID 26496021)
- [the compound co-treated with bisphenol F co-treated with bisphenol S] results in decreased expression of ASB16 mRNA (PMID 36041667)
- [the compound co-treated with tributyltin] results in decreased expression of ASGR1 mRNA (PMID 31129395)
- [the compound co-treated with Genistein] results in increased methylation of ASH2L gene (PMID 28505145)
- [the compound co-treated with Diethylhexyl Phthalate co-treated with Dibutyl Phthalate] affects the methylation of ASMT promoter (PMID 23359474)
- [the compound co-treated with bisphenol F co-treated with bisphenol S] results in decreased expression of ASMTL mRNA (PMID 36041667)
- [the compound co-treated with Diethylhexyl Phthalate co-treated with Dibutyl Phthalate] affects the methylation of ASMTL promoter (PMID 23359474)
- [the compound co-treated with bisphenol F co-treated with bisphenol S] results in increased expression of ASPHD2 mRNA (PMID 36041667)
- cyanidin-3-O-beta-glucopyranoside inhibits the reaction [the compound results in decreased expression of ASS1 mRNA] (PMID 37105472)
- protocatechuic acid inhibits the reaction [the compound results in decreased expression of ASS1 mRNA] (PMID 37105472)
- [the compound co-treated with Estradiol] results in increased expression of ASTE1 mRNA (PMID 26496021)
- [the compound co-treated with Butter] affects the expression of ASTL mRNA (PMID 28487351)
- [the compound co-treated with tributyltin] results in decreased expression of ASTL mRNA (PMID 31129395)
- [the compound co-treated with tributyltin] results in increased expression of ATAD5 mRNA (PMID 31129395)
- [the compound co-treated with Estradiol] results in decreased expression of ATE1 mRNA (PMID 26496021)
- [the compound co-treated with Diethylhexyl Phthalate co-treated with Dibutyl Phthalate] affects the methylation of ATF3 promoter (PMID 23359474)
- 18alpha-glycyrrhetinic acid inhibits the reaction [the compound results in increased expression of ATF6 mRNA] (PMID 35699857)
- [the compound co-treated with Estradiol] results in decreased expression of ATF6 mRNA (PMID 26496021)
- [the compound co-treated with bisphenol F co-treated with bisphenol S] results in decreased expression of ATG4D mRNA (PMID 36041667)
- [the compound co-treated with Estradiol] results in decreased expression of ATL3 mRNA (PMID 26496021)
- [the compound co-treated with Estradiol] results in decreased expression of ATOX1 mRNA (PMID 26496021)
- [the compound co-treated with Estradiol] results in decreased expression of ATP11A mRNA (PMID 26496021)
- [the compound co-treated with Estradiol] results in decreased expression of ATP13A5 mRNA (PMID 26496021)
- [the compound co-treated with bisphenol F co-treated with bisphenol S] results in decreased expression of ATP1A1 mRNA (PMID 36041667)
- [the compound co-treated with Estradiol] results in increased expression of ATP1A1 mRNA (PMID 26496021)
- [the compound co-treated with bisphenol F co-treated with bisphenol S] results in decreased expression of ATP1A3 mRNA (PMID 36041667)
- [the compound co-treated with bisphenol F co-treated with bisphenol S] results in increased expression of ATP1B1 mRNA (PMID 36041667)
- [the compound co-treated with Estradiol] results in increased expression of ATP1B1 mRNA (PMID 26496021)
- [the compound co-treated with Testosterone] results in decreased expression of ATP1B2 mRNA (PMID 26496021)
- [the compound co-treated with Estradiol] results in decreased expression of ATP1B3 mRNA (PMID 26496021)
- [the compound co-treated with Estradiol] results in decreased expression of ATP2B4 mRNA (PMID 26496021)
- [the compound co-treated with Estradiol] results in increased expression of ATP2C1 mRNA (PMID 26496021)
- [the compound co-treated with Genistein] results in increased methylation of ATP2C1 gene (PMID 28505145)
- [the compound co-treated with bisphenol F co-treated with bisphenol S] results in increased expression of ATP5F1A mRNA (PMID 36041667)
- [the compound co-treated with bisphenol F co-treated with bisphenol S] results in increased expression of ATP5ME mRNA (PMID 36041667)
- [Fructose co-treated with the compound] results in decreased expression of ATP5MF protein (PMID 26930160)
- [the compound co-treated with Diethylhexyl Phthalate co-treated with Dibutyl Phthalate] affects the methylation of ATP5MK promoter (PMID 23359474)
- [the compound co-treated with bisphenol F co-treated with bisphenol S] results in decreased expression of ATP6AP1 mRNA (PMID 36041667)
- [the compound co-treated with bisphenol F co-treated with bisphenol S] results in increased expression of ATP6V0A1 mRNA (PMID 36041667)
- [the compound co-treated with Testosterone] results in increased expression of ATP6V0C mRNA (PMID 26496021)
- [the compound co-treated with bisphenol F co-treated with bisphenol S] results in decreased expression of ATP6V1B1 mRNA (PMID 36041667)
- [the compound co-treated with bisphenol F co-treated with bisphenol S] results in decreased expression of ATP6V1B2 mRNA (PMID 36041667)
- [the compound co-treated with Estradiol] results in increased expression of ATP6V1B2 mRNA (PMID 26496021)
- [the compound co-treated with bisphenol F co-treated with bisphenol S] results in decreased expression of ATP6V1D mRNA (PMID 36041667)
- [the compound co-treated with Testosterone] results in increased expression of ATP6V1G1 mRNA (PMID 26496021)
- [the compound co-treated with bisphenol F co-treated with bisphenol S] results in decreased expression of ATP6V1H mRNA (PMID 36041667)
- [the compound co-treated with bisphenol F co-treated with bisphenol S] results in decreased expression of ATP8 mRNA (PMID 36041667)
- [the compound co-treated with bisphenol F co-treated with bisphenol S] results in increased expression of ATPSCKMT mRNA (PMID 36041667)
- [the compound co-treated with Estradiol] results in decreased expression of ATRNL1 mRNA (PMID 26496021)
- [the compound co-treated with bisphenol F co-treated with bisphenol S] results in decreased expression of ATXN1 mRNA (PMID 36041667)
- [the compound co-treated with bisphenol F co-treated with bisphenol S] results in increased expression of ATXN10 mRNA (PMID 36041667)

Compound: bisphenol A (MeSH C006780)
